EC 1.1.1.205: IMP dehydrogenase (BRENDA) (part 9 of 15)
KM in Escherichia coli: 0.59 mM for thiazole-4-carboxamide adenine dinucleotide (chemically synthesized thiazole-4-carboxamide adenine dinucleotide) [Cooney 1983]; 0.59 mM for thiazole-4-carboxamide adenine dinucleotide (with thiazole-4-carboxamide adenine dinucleotide synthesized chemically) [Cooney 1983]; 0.65 mM for thiazole-4-carboxamide adenine dinucleotide (enzymatically synthesized thiazole-4-carboxamide adenine dinucleotide) [Cooney 1983]; 0.65 mM for thiazole-4-carboxamide adenine dinucleotide (with thiazole-4-carboxamide adenine dinucleotide synthesized enzymatically) [Cooney 1983]; 1.03 mM for thiazole-4-carboxamide adenine dinucleotide (ex vivo thiazole-4-carboxamide adenine dinucleotide) [Cooney 1983]; 1.03 mM for thiazole-4-carboxamide adenine dinucleotide (with thiazole-4-carboxamide adenine dinucleotide isolated ex vivo) [Cooney 1983]; 0.013 mM for IMP [Krishnaiah 1975]; 0.0132 mM for inosine 5'-phosphate [Krishnaiah 1975]; 0.17 mM for NAD+ [Krishnaiah 1975]; overview [Hedstrom 1999]; nucleic acid binding kinetics [McLean 2004]; 0.06 mM for inosine 5'-phosphate (in the presence of 2.8 mM K+) [Pimkin 2009a]; 2 mM for NAD+ (in the presence of 2.8 mM K+) [Pimkin 2009a]
kcat in Escherichia coli: overview [Hedstrom 1999]; 13 s-1 for inosine 5'-phosphate (in the presence of 2.8 mM K+) [Pimkin 2009a]
Specific activity in Escherichia coli: 5.6 µmol/min/mg [Lowe 1980]; 9.2 µmol/min/mg [Gilbert 1979]; 18.75 µmol/min/mg [Krishnaiah 1975]; 18.75 µmol/min/mg (purified enzyme) [Krishnaiah 1975]
Function in Escherichia coli: malfunction (a guanine-prototrophic Escherichia coli strain, MP101, is constructed with the cystathionine beta-synthase subdomain deleted from the chromosomal gene for IMPDH. The ATP content is substantially elevated in mutant strain MP101 whereas the GTP content is slighty reduced. The activities of IMPDH, adenylosuccinate synthetase and GMP reductase are 2 to 3fold lower in MP101 crude extracts compared with wild-type strain. Results of a comparative analysis of the purine nucleotide pools, fluxes and turnover rates in the mutant and wild-type strains, indicate that the cystathionine beta-synthase subdomain of IMPDH plays an important role in the regulation of purine nucleotide metabolism) [Pimkin 2008]; physiological function (the Bateman domain of IMPDH is a negative trans-regulator of adenylate nucleotide synthesis, whereby this role is independent of the catalytic function of IMPDH in the de novo GMP biosynthesis) [Pimkin 2009b]; physiological function (is a key enzyme in the biosynthesis of purine nucleotides) [Shu 2008]
Variants in Escherichia coli: construction of guanine-prototrophic strain by deletion of the cystathione beta-synthase domain from the chromosomal gene of inosine 5'-monophosphate dehydrogenase. Mutant strain exhibits a substantially elevated ATP content and a slightly reduced GTP content. Activities of inosine 5'-monophosphate dehydrogenase, adenylosuccinate synthetase and GMP reductase are two- to threefold lower than in wild-type [Pimkin 2008]; D13A (is activated by Mg2+ and Ca2+ in lieu of K+) [Pimkin 2009a]; D248A (selectively impairs NAD binding) [Pimkin 2009a]; D338A (affects Kcat more than 600fold and increases the Km for inosine 5'-phosphate, hydride transfer rate is diminished at least 5000fold, rate of inactivation by 6-chloroinosine 5'-phosphate is increased 3fold) [Pimkin 2009a]; D50A (is inhibited by Mg2+ and Ca2+, Mg2+ inhibition becomes uncompetitive with respect to K+ and competitive with both inosine 5'-phosphate and NAD+, in contrast to the wild-type enzyme, the mutant is inactive in the absence of K+) [Pimkin 2009a]; E460A (is activated by Mg2+ and Ca2+ in lieu of K+) [Pimkin 2009a]; C305A (the guaBDELTACBS phenotype can be complemented in trans by a mutant guaB allele, which encodes the catalytically disabled IMPDHC305A protein containing an intact Bateman domain) [Pimkin 2009b]; deletion of the Bateman domain has no effect on the in vitro IMPDH activity. In vivo deletion of the Bateman domain of IMPDH (guaBDELTACBS) sensitizes the bacterium to growth arrest by adenosine and inosine, thus derepresses the synthesis of AMP from inosine 5'-phosphate. The growth inhibitory effect of inosine can be rescued by second-site suppressor mutations in the genes responsible for the conversion of inosine to AMP (gsk, purA, and purB) as well as by the prsA1 allele, which encodes a 5-phosphoribosyl 1-pyrophosphate synthetase that is insensitive to allosteric inhibition by adenylate nucleotides. The guaBDELTACBS phenotype can be complemented in trans by a mutant guaB allele, which encodes the catalytically disabled IMPDH C305A protein containing an intact Bateman domain [Pimkin 2009b]; S250A/L444Y (mutation of residues corresponding to structural motif A250/Y358 of Cryptosporidium parvum. Mutation renders the enzyme susceptible to inhibitors) [Gollapalli 2010]
Subunits in Escherichia coli: x * 62000 + x * 40000, gel filtration in presence of guanidine [Powell 1973]; ? * 58000, identical subunits [Lowe 1980]; tetramer (4 * 58000, SDS-PAGE) [Gilbert 1979]; x * 54000, SDS-PAGE [Krishnaiah 1975]; tetramer [McLean 2004]
Molecular weight in Escherichia coli: 40000 Da (x * 62000 + x * 40000, gel filtration in presence of guanidine) [Powell 1973]; 62000 Da (x * 62000 + x * 40000, gel filtration in presence of guanidine) [Powell 1973]; 249000 Da (gel filtration, smallest enzymatically active species) [Powell 1973]; 58000 Da (SDS-PAGE) [Lowe 1980]; 58000 Da (4 * 58000, SDS-PAGE) [Gilbert 1979]; 232000 Da (gel filtration) [Gilbert 1979]; 53770 Da (calculated from amino acid composition) [Krishnaiah 1975]; 54000 Da (SDS-PAGE) [Krishnaiah 1975]; various molecular species [Powell 1969]
pH optimum in Escherichia coli: 7.5-7.6 (assay at) [Lowe 1980, Krishnaiah 1975]; 8 (assay at) [McLean 2004]; 8.1 (assay at) [Pimkin 2008]
Temperature optimum in Escherichia coli: 25 °C (assay at) [Lambden 1973, Powell 1969]; 35 °C (assay at) [Lowe 1980]; 23 °C (assay at) [Gilbert 1979]; 39 °C (assay at) [Krishnaiah 1975]; 37 °C (assay at) [Pimkin 2008]
Thermal stability in Escherichia coli: 4 °C (13% loss of activity within 1 day) [Powell 1969]
Storage in Escherichia coli: -17°C, 24 h, 10% loss of activity [Powell 1969]; 4°C, 24 h, 13% loss of activity [Powell 1969]; frozen in 5 mM mercaptoethanol, 3 months, 50% loss of activity [Powell 1969]
Purification in Escherichia coli: partial purification [Lambden 1973]; affinity chromatography [Lowe 1980, Gilbert 1979, Krishnaiah 1975]; native enzyme about 14fold by affinity chromatography on different immobilized dyes, elution by salt gradient, over 90% purity of the enzyme, method development and optimization, overview [Lowe 1980]; large scale [Gilbert 1979]; homogeneity [Krishnaiah 1975]; native enzyme about 20fold to homogeneity by ammonium sulfate fractionation, gel filtration, and affinity chromatography [Krishnaiah 1975]; derepressed mutant [Powell 1969]
Renaturation in Escherichia coli: by at least 50fold dilution after denaturation with guanidinium hydrochloride, urea, or SDS, overview [Krishnaiah 1975]; readily renatured following denaturation with urea, guanidine-HCl and SDS [Krishnaiah 1975]
Names used in Escherichia coli: IMP:NAD+ oxidoreductase [Lowe 1980]; inosine 5 -monophosphate dehydrogenase [Lowe 1980]; inosinic acid 5-monophosphate dehydrogenase [Krishnaiah 1975]; IMPDH [McLean 2004, Pimkin 2008, Pimkin 2009a, Hedstrom 2009, Pimkin 2009b, Shu 2008]; inosine 5'-monophosphate dehydrogenase [McLean 2004, Pimkin 2008, Pimkin 2009a, Hedstrom 2009]; inosine monophosphate dehydrogenase [Shu 2008]

Protein in Tritrichomonas suis: studied in [Beck 1994, Goldstein 1999, Hedstrom 1999, McLean 2004, Gan 2002, Guillen Schlippe 2005a, Guillen Schlippe 2005b, Hedstrom 2006, Pimkin 2009a, Shu 2008, Josephine 2010]; wild type and mutants [Digits J.A.; Hedstrom L. 1999]; IMPDH (P50097) [Hedstrom 2009]
Reaction and mechanism in Tritrichomonas suis: IMP + NAD+ + H2O = XMP + NADH + H+ (substrate binding and catalytic reaction mechanism, Cys319 is the catalytic residue, NAD+ promotes the nucleophilic attack of Cys319 on IMP) [Gan 2002]; IMP + NAD+ + H2O = XMP + NADH + H+ (covalent enzyme reaction intermediate, hydrolysis of enzyme-XMP is rate-limiting and requires the adoption of the closed conformation, Arg418 is involved in the reaction mechanism as catalytic base, Thr321 is involved in both hydride transfer and hydrolysis) [Guillen Schlippe 2005a]; IMP + NAD+ + H2O = XMP + NADH + H+ (Arg418 is involved in the reaction mechanism as catalytic base) [Guillen Schlippe 2005b]; IMP + NAD+ + H2O = XMP + NADH + H+ reaction and kinetic mechanism, an Arg residue is involved in catalysis as general base, Cys319-linked covalent enzyme intermediate E-XMP [Hedstrom 2006]
Natural substrates and products in Tritrichomonas suis: inosine 5'-phosphate + NAD+ + H2O -> xanthosine 5'-phosphate + NADH (rate-limiting step of the de novo guanine nucleotide biosynthesis) [McLean 2004, Gan 2002]; inosine 5'-phosphate + NAD+ + H2O <=> xanthosine 5'-phosphate + NADH [Guillen Schlippe 2005a, Guillen Schlippe 2005b, Hedstrom 2006]
Substrates and products in Tritrichomonas suis: inosine 5'-phosphate + NAD+ + H2O -> xanthosine 5'-phosphate + NADH [McLean 2004, Gan 2002]; the enzyme binds both RNA and DNA in vitro and in vivo [McLean 2004]; inosine 5'-phosphate + NAD+ + H2O <=> xanthosine 5'-phosphate + NADH [Hedstrom 2006]; inosine 5'-phosphate + NAD+ + H2O -> xanthosine 5'-phosphate + NADH + H+ [Pimkin 2009a, Hedstrom 2009, Shu 2008]; inosine 5'-phosphate + NAD+ -> xanthosine 5'-phosphate + NADH + H+ [Josephine 2010]
Cofactors in Tritrichomonas suis: NAD+ [McLean 2004, Guillen Schlippe 2005a, Guillen Schlippe 2005b, Hedstrom 2006, Pimkin 2009a, Hedstrom 2009]; NAD+ (NAD+ promotes the nucleophilic attack of Cys319 on IMP, the NAD+ site may be an exploitable target for the design of antimicrobial drugs) [Gan 2002]; NADH [Guillen Schlippe 2005a, Guillen Schlippe 2005b, Hedstrom 2006]; NAD+ (dependent on) [Shu 2008]
Metals and ions in Tritrichomonas suis: K+ (strong activation, the K+ site is observed at the subunit interface, the activation is linked to NAD+) [Gan 2002]; 100-800 mM K+ does not affect the R418A mutant activity [Guillen Schlippe 2005b]; K+ [Pimkin 2009a]; Na+ [Pimkin 2009a]; K+ (activates) [Hedstrom 2009]; Na+ (activates) [Hedstrom 2009]
Inhibitors (-) in Tritrichomonas suis: overview [Hedstrom 1999]; Mycophenolic acid [Digits J.A.; Hedstrom L. 1999, Pimkin 2009a, Hedstrom 2009, Shu 2008]; no enzyme inhibition by nucleic acids [McLean 2004]; beta-methylene-thiazole-4-carboxamide adenine dinucleotide (i.e. beta-Me-TAD, enzyme binding structure analysis, the enzyme active site loop is ordered in this complex, and the catalytic Cys319 is 3.6 A from IMP, in the same plane as the hypoxanthine ring, the active site loop forms hydrogen bonds to the carboxamide of beta-Me-TAD, overview) [Gan 2002]; structural basis of the drug selectivity, overview [Gan 2002]; Mycophenolic acid (i.e. MPA, slight inhibition, microbial IMPDHs differ from mammalian enzymes in their lower affinity for inhibitors such as mycophenolic acid and thiazole-4-carboxamide adenine dinucleotide, part of this resistance is determined by the coupling between nicotinamide and adenosine subsites in the NAD+ binding site that is postulated to involve an active site flap) [Gan 2002]; NAD+ [Gan 2002, Shu 2008]; thiazole-4-carboxamide adenine dinucleotide (i.e. TAD, slight inhibition, microbial IMPDHs differ from mammalian enzymes in their lower affinity for inhibitors such as mycophenolic acid and thiazole-4-carboxamide adenine dinucleotide, part of this resistance is determined by the coupling between nicotinamide and adenosine subsites in the NAD+ binding site that is postulated to involve an active site flap) [Gan 2002]; beta-methylene thiazole 4-carboxamide adenine dinucleotide i.e. beta-Me-TAD [Hedstrom 2006]; mizoribine 5'-phosphate complexes the enzyme [Hedstrom 2006]; ribavirin 5'-phosphate [Hedstrom 2006]; P1-(thiazofurin-5'-yl)-P2-(adenosyl-5'-yl)-alpha,beta-methylene diphosphate [Pimkin 2009a]; ribavirin monophosphate [Pimkin 2009a]; ADP (binds in the adenosine portion, tiazofurin and ADP are strongly synergistic inhibitors, a conformational change occurs upon the binding of one inhibitor that increases the affinity of the second inhibitor) [Hedstrom 2009]; mizoribine [Hedstrom 2009]; becomes resistant to IMPDH inhibitors by rearranging its purine salvage pathways to rely on xanthine instead of hypoxanthine [Hedstrom 2009]; ribavirin [Hedstrom 2009]; tiazofurin (binds in the nicotinamide portion of the dinucleotide site, tiazofurin and ADP are strongly synergistic inhibitors, a conformational change occurs upon the binding of one inhibitor that increases the affinity of the second inhibitor) [Hedstrom 2009]; beta-methylene-thiazole-4-carboxyamide-adenine dinucleotide [Shu 2008]
Inhibitors (-) in Tritrichomonas suis: ADP [Josephine 2010]; tiazofurin [Josephine 2010]
Ki in Tritrichomonas suis: wild type and mutants [Digits J.A.; Hedstrom L. 1999]; 2.9 mM for NAD+ (pH 8.0, 25°C, recombinant alphabeta core domain, in presence of 100 mM KCl) [Gan 2002]; 6.8 mM for NAD+ (pH 8.0, 25°C, recombinant full-length enzyme, in presence of 100 mM KCl) [Gan 2002]; multi-inhibitor kinetics [Guillen Schlippe 2005a]; 0.000065 mM for ribavirin monophosphate [Pimkin 2009a]; 0.0023 mM for P1-(thiazofurin-5'-yl)-P2-(adenosyl-5'-yl)-alpha,beta-methylene diphosphate [Pimkin 2009a]; 9 mM for Mycophenolic acid [Pimkin 2009a]; 31 mM for ADP [Hedstrom 2009]; 50 mM for tiazofurin [Hedstrom 2009]; 0.000009 mM for Mycophenolic acid [Shu 2008]; 2-5 mM for ADP (mutant E323A, pH 8.0, 25°C) [Josephine 2010]; 7 mM for ADP (mutant Q324A, pH 8.0, 25°C) [Josephine 2010]; 17 mM for ADP (mutant R322A, pH 8.0, 25°C) [Josephine 2010]; 31 mM for ADP (wild-type, pH 8.0, 25°C) [Josephine 2010]; 50 mM for ADP (mutant R322E, pH 8.0, 25°C) [Josephine 2010]; 69 mM for tiazofurin (wild-type, pH 8.0, 25°C) [Josephine 2010]; 90 mM for tiazofurin (mutant Q324A, pH 8.0, 25°C) [Josephine 2010]; 91 mM for tiazofurin (mutant R322A, pH 8.0, 25°C) [Josephine 2010]; 200 mM for tiazofurin (mutant R322E, pH 8.0, 25°C) [Josephine 2010]; 300 mM for tiazofurin (mutant E323A, pH 8.0, 25°C) [Josephine 2010]
KM in Tritrichomonas suis: overview [Hedstrom 1999]; nucleic acid binding kinetics, recombinant wild-type and mutant enzyme core domains [McLean 2004]; 0.0017 mM for inosine 5'-phosphate (pH 8.0, 25°C, recombinant full-length enzyme, in presence of 100 mM KCl) [Gan 2002]; 0.0024 mM for inosine 5'-phosphate (pH 8.0, 25°C, recombinant alphabeta core domain, in absence of 100 mM KCl) [Gan 2002]; 0.0026 mM for inosine 5'-phosphate (pH 8.0, 25°C, recombinant full-length enzyme, in absence of 100 mM KCl) [Gan 2002]; 0.003 mM for inosine 5'-phosphate (pH 8.0, 25°C, recombinant alphabeta core domain, in presence of 100 mM KCl) [Gan 2002]; 0.11 mM for NAD+ (pH 8.0, 25°C, recombinant alphabeta core domain, in presence of 100 mM KCl) [Gan 2002]; 0.15 mM for NAD+ (pH 8.0, 25°C, recombinant full-length enzyme, in presence of 100 mM KCl) [Gan 2002]; 1.1 mM for NAD+ (pH 8.0, 25°C, recombinant full-length enzyme, in absence of 100 mM KCl) [Gan 2002]; 1.2 mM for NAD+ (pH 8.0, 25°C, recombinant alphabeta core domain, in absence of 100 mM KCl) [Gan 2002]; detailed kinetics, pre-steady-state kinetics, mechanistic rate constants, wild-type enzyme and mutant enzymes, overview [Guillen Schlippe 2005a]; kinetics, wild-type enzyme and mutant enzymes [Guillen Schlippe 2005b]; 0.0017 mM for inosine 5'-phosphate (in the presence of 12 mM K+) [Pimkin 2009a]; 0.15 mM for NAD+ (in the presence of 12 mM K+) [Pimkin 2009a]; analysis of microscopic rate constants [Josephine 2010]; 0.12 mM for NAD+ (mutant Q324A, pH 8.0, 25°C) [Josephine 2010]; 0.15 mM for NAD+ (wild-type, pH 8.0, 25°C) [Josephine 2010]; 0.3 mM for NAD+ (mutant E323A, pH 8.0, 25°C) [Josephine 2010]; 0.91 mM for NAD+ (mutant R322A, pH 8.0, 25°C) [Josephine 2010]; 1.7 mM for inosine 5'-phosphate (wild-type, pH 8.0, 25°C) [Josephine 2010]; 2.6 mM for NAD+ (mutant R322E, pH 8.0, 25°C) [Josephine 2010]; 7.6 mM for inosine 5'-phosphate (mutant R322A, pH 8.0, 25°C) [Josephine 2010]; 28 mM for inosine 5'-phosphate (mutant Q324A, pH 8.0, 25°C) [Josephine 2010]; 31 mM for inosine 5'-phosphate (mutant E323A, pH 8.0, 25°C) [Josephine 2010]
kcat in Tritrichomonas suis: overview [Hedstrom 1999]; 1.4 s-1 for NAD+ (pH 8.0, 25°C, recombinant alphabeta core domain, in presence of 100 mM KCl) [Gan 2002]; 1.4 s-1 for inosine 5'-phosphate (pH 8.0, 25°C, recombinant alphabeta core domain, in presence of 100 mM KCl) [Gan 2002]; 1.9 s-1 for NAD+ (pH 8.0, 25°C, recombinant full-length enzyme, in presence of 100 mM KCl) [Gan 2002]; 1.9 s-1 for inosine 5'-phosphate (pH 8.0, 25°C, recombinant full-length enzyme, in presence of 100 mM KCl) [Gan 2002]; 1.9 s-1 for inosine 5'-phosphate (in the presence of 12 mM K+) [Pimkin 2009a]; 0.009 s-1 for inosine 5'-phosphate (mutant R322E, pH 8.0, 25°C) [Josephine 2010]; 0.36 s-1 for inosine 5'-phosphate (mutant R322A, pH 8.0, 25°C) [Josephine 2010]; 0.43 s-1 for inosine 5'-phosphate (mutant Q324A, pH 8.0, 25°C) [Josephine 2010]; 1.1 s-1 for inosine 5'-phosphate (mutant E323A, pH 8.0, 25°C) [Josephine 2010]; 1.9 s-1 for inosine 5'-phosphate (wild-type, pH 8.0, 25°C) [Josephine 2010]
Function in Tritrichomonas suis: physiological function (is a key enzyme in the biosynthesis of purine nucleotides) [Shu 2008]
Variants in Tritrichomonas suis: E431Q (6fold decrease of Ki for mycophenolic acid) [Digits J.A.; Hedstrom L. 1999]; K310R (10fold decrease of Ki for mycophenolic acid, increase of Km for IMP and NAD+) [Digits J.A.; Hedstrom L. 1999]; K310R/E431Q (20fold increase in sensitivity to mycophenolic acid) [Digits J.A.; Hedstrom L. 1999]; K230E/R231E (site-directed mutagenesis, the exchange in the subdomain leads to 20fold reduced affinity for nucleic acids) [McLean 2004]; R212E/R217E (site-directed mutagenesis, the exchange in the subdomain leads to 20fold reduced affinity for nucleic acids) [McLean 2004]; R418H (site-directed mutagenesis, altered kinetics compared to the wild-type enzyme) [Guillen Schlippe 2005a]; R418K (site-directed mutagenesis, altered kinetics compared to the wild-type enzyme) [Guillen Schlippe 2005a]; R418Q (site-directed mutagenesis, altered kinetics compared to the wild-type enzyme) [Guillen Schlippe 2005a]; T312A (site-directed mutagenesis, altered kinetics compared to the wild-type enzyme) [Guillen Schlippe 2005a]; Y419F (site-directed mutagenesis, altered kinetics compared to the wild-type enzyme) [Guillen Schlippe 2005a]; R418A (site-directed mutagenesis, altered kinetics compared to the wild-type enzyme, chemical rescue of the mutant by guanidine, methylguanidine, ethylguanidine, acteamide, and aminoguanidine, not by hydroxyurea, overview) [Guillen Schlippe 2005b]; R418A/Y419F (site-directed mutagenesis, altered kinetics compared to the wild-type enzyme, no rescue of the mutant by aminoguanidine, overview) [Guillen Schlippe 2005b]; R418A site-directed mutagenesis, chemical rescue of the mutant by guanidine, methylguanidine, ethylguanidine, acteamide, and aminoguanidine, not by hydroxyurea, overview [Hedstrom 2006]; C319S (is essentially inactive, two-step binding process for inosine 5'-phosphate remains) [Pimkin 2009a]; DELTA(101-226) (crystallized in complex with inosine 5'-phosphate and inhibitor beta-CH2-tiazofurin adenine dinucletoide, at 2.2 A resolution or in complex with inhibitor mizoribine monophosphate, at 2 A resolution) [Pimkin 2009a]; R418A (decreases steady-state enzymic activity 500fold but presteady burst of NADH production in the first enzyme turnover is unaffected nor is the rate NADH release. Guanidine derivates rescue the mutation, which is attributed to an acceleration of the E-XMP hydrolysis) [Pimkin 2009a]; R418K (does not impair E-XMP hydrolysis but destabilizes the closed conformation, resulting in a strong enzyme inhibition by NAD and NADH) [Pimkin 2009a]
Variants in Tritrichomonas suis: R418Q (stabilizes the closed conformation but it is defective in E-XMP hydrolysis) [Pimkin 2009a]; Y419F (decreases steady-state enzymic activity 500fold but presteady burst of NADH production in the first enzyme turnover is unaffected nor is the rate NADH release) [Pimkin 2009a]; E323A (substitution increases the equilibrium constant for the dehydrogenase step but decreases the equilibrium between open and closed conformations of a mobile flap) [Josephine 2010]; Q324A (substitution increases the equilibrium constant for the dehydrogenase step but decreases the equilibrium between open and closed conformations of a mobile flap) [Josephine 2010]; R322A (substitution increases the equilibrium constant for the dehydrogenase step but decreases the equilibrium between open and closed conformations of a mobile flap) [Josephine 2010]; R322E (substitution decreases the rates of hydride transfer and hydrolysis by factors of 2000 and 130, respectively) [Josephine 2010]
Subunits in Tritrichomonas suis: tetramer (the enzyme contains a cystathione beta-synthase-like subdomain which is involved in nucleic acid binding) [McLean 2004]; tetramer the enzyme forms a homotetramer with four active sites [Hedstrom 2006]
Molecular weight in Tritrichomonas suis: 58000 Da (SDS-PAGE) [Beck 1994]; 55000 Da [Goldstein 1999]
pH optimum in Tritrichomonas suis: 8 (assay at) [McLean 2004, Gan 2002, Guillen Schlippe 2005a, Guillen Schlippe 2005b]
pH range in Tritrichomonas suis: pH-dependence of wild-type enzyme and mutant Y419F, overview [Guillen Schlippe 2005a]; 5.5-9 [Guillen Schlippe 2005a]
Temperature optimum in Tritrichomonas suis: 25 °C (assay at) [Gan 2002, Guillen Schlippe 2005a, Guillen Schlippe 2005b]
Crystal structure in Tritrichomonas suis: no method mentioned [Hedstrom 1999]; purified recombinant full-length enzyme and alphabeta core domain in complex with inosine 5'-phosphate and beta-methylene-thiazole-4-carboxamide adenine dinucleotide, X-ray diffraction structure determination and analysis at 2.2 A resolution, molecular replacement [Gan 2002]; wild-type at 2.3 A resolution, in complex with xanthosine 5'-phosphate, at 2.6 A resolution, in complex with inhibitor ribavirin-monophosphate, at 1.9 A resolution, in complex with inhibitors ribavirin-monophosphate and mycophenolic acid, at 2.5 A resolution, in complex with inosine 5'-phosphate, at 2.2 A resolution, in complex with inosine 5'-phosphate and inhibitor mycophenolic acid, at 1.95 A resolution, in complex with xanthosine 5'-phosphate and inhibitor mycophenolic acid, at 2.2 A resolution, in complex with xanthosine 5'-phosphate and NAD+, at 2.15 A resolution. Mutant DELTA(101-226) in complex with inosine 5'-phosphate and inhibitor beta-CH2-tiazofurin adenine dinucletoide, at 2.2 A resolution or in complex with inhibitor mizoribine monophosphate, at 2 A resolution [Pimkin 2009a]; at 2.3 A resolution, in complex with inosine 5'-phosphate and beta-methylene-thiazole-4-carboxyamide-adenine dinucleotide at 2.2 A resolution, in complex with xanthosine 5'-phosphate and NAD+ at 2.15 A resolution, in complex with xanthosine 5'-phosphate and mycophenolic acid at 2.2 A resolution, in complex with RVP and mycophenolic acid at 2.15 A resolution, in complex with 4-carbamoyl-1-beta-D-ribofuranosylimidazolium-5-olate-5'-phosphate at 2.0 A resolution [Shu 2008]; analysis of crystal structures. The Cys319 loop has different conformations during the dehydrogenase and hydrolase reactions as suggested by the crystal structures. The structure of the Cys319 loop modulates the closure of themobile flap. This conformational change converts the enzyme from a dehydrogenase into hydrolase, suggesting that the conformation of the Cys319 loop may gate the catalytic cycle [Josephine 2010]
Cloning in Tritrichomonas suis: expression of wild-type and mutant enzyme core domains in Escherichia coli [McLean 2004]; expression of the full-length enzyme and the alphabeta core domain of the enzyme in Escherichia coli [Gan 2002]; expression of wild-type and mutant enzymes in enzyme-deficient Escherichia coli strain H712 [Guillen Schlippe 2005b]; expressed in Escherichia coli [Hedstrom 2009]
Purification in Tritrichomonas suis: homogeneity [Beck 1994]; recombinant full-length enzyme and alphabeta core domain of the enzyme from Escherichia coli [Gan 2002]
Application in Tritrichomonas suis: drug development (the enzyme is a potential therapeutic target, and the NAD+ site may be an exploitable target for the design of antimicrobial drugs) [Gan 2002]
Names used in Tritrichomonas suis: IMPDH [McLean 2004, Gan 2002, Guillen Schlippe 2005a, Guillen Schlippe 2005b, Hedstrom 2006, Pimkin 2009a, Hedstrom 2009, Shu 2008]; inosine 5'-monophosphate dehydrogenase [McLean 2004, Gan 2002, Pimkin 2009a, Hedstrom 2009]; inosine monophosphate dehydrogenase [Shu 2008]

Protein in Bacillus anthracis: Q81W29 [Makowska-Grzyska 2012]; studied in [Makowska-Grzyska 2015a]; Q81W29 (gene GBAA_0008) [Alexandre 2015]; guaB (A0A6L8P2U9) [Yu 2019, Juvale 2019]
Reaction and mechanism in Bacillus anthracis: IMP + NAD+ + H2O = XMP + NADH + H+ (the IMPDH reaction involves two chemical transformations. First, the catalytic Cys attacks IMP, and hydride is transferred to NAD to form the covalent intermediate E-XMP*. In the second step, E-XMP* is hydrolyzed to produce XMP) [Makowska-Grzyska 2015a]
Natural substrates and products in Bacillus anthracis: IMP + NAD+ + H2O -> XMP + NADH + H+ [Makowska-Grzyska 2015a, Alexandre 2015, Yu 2019, Juvale 2019]
Substrates and products in Bacillus anthracis: inosine 5'-diphosphate + NAD+ + H2O -> xanthosine 5'-diphosphate + NADH + H+ [Makowska-Grzyska 2012]; IMP-enzyme binding structure analysis, overview [Makowska-Grzyska 2015a]; the enzyme does not hydrolyze oxanosine monophosphate [Yu 2019]
Cofactors in Bacillus anthracis: NAD+ [Makowska-Grzyska 2012, Alexandre 2015, Yu 2019, Juvale 2019]; NAD+ (enzyme binding structure analysis, overview) [Makowska-Grzyska 2015a]
Metals and ions in Bacillus anthracis: MgATP2- (has a positive effector of IMPDHpa acting on the maximal rate and on the affinity for IMP. The positive effector binds onto the two CBS modules, with consequences on the global shape) [Alexandre 2015]
Activators (+) in Bacillus anthracis: Cs+ (36% of the activity with K+) [Makowska-Grzyska 2012]; dimethyl sulfoxide (up to 15-20% increase IMP dehydrogenase activity) [Makowska-Grzyska 2012]; K+ (optimal activation at 100-150 mM K+) [Makowska-Grzyska 2012]; Li+ (less than 1% of the activity with K+) [Makowska-Grzyska 2012]; strict requirement for a monovalent cation [Makowska-Grzyska 2012]; Na+ (less than 1% of the activity with K+) [Makowska-Grzyska 2012]; NH4+ (77% of the activity with K+) [Makowska-Grzyska 2012]; MgATP2- (has a positive effector of IMPDHpa acting on the maximal rate and on the affinity for IMP. The positive effector binds onto the two CBS modules, with consequences on the global shape) [Alexandre 2015]
Inhibitors (-) in Bacillus anthracis: 4-[(1R)-1-[1-(4-chlorophenyl)-1H-1,2,3-triazol-4-yl]ethoxy]quinoline 1-oxide [Makowska-Grzyska 2012]; Mycophenolic acid (noncompetitive with regard to inosine monophosphate and NAD+) [Makowska-Grzyska 2012]; N-(naphthalen-2-yl)-2-[2-(pyridin-2-yl)-1H-benzimidazol-1-yl]acetamide [Makowska-Grzyska 2012, Makowska-Grzyska 2015a]; NAD+ [Makowska-Grzyska 2012]; xanthosine 5'-phosphate (competitive with regard to inosine monophosphate) [Makowska-Grzyska 2012]; 2-(1-naphthalenyloxy)-N-[(2-(4-pyridinyl)-5-benzoxazolyl)]-(2S)-propanamide [Makowska-Grzyska 2015a]; 2-chloro-N-methyl-5-[[[1-methyl-1-[3-(1-methylethenyl)phenyl]ethyl]amino]carbonyl]aminobenzamide [Makowska-Grzyska 2015a]; 3,4-dihydro-3-methyl-4-oxo-N-(6,7,8,9-tetrahydro2-dibenzofuranyl)-1-phthalazineacetamide [Makowska-Grzyska 2015a]; 4-[(1R)-[1-(4-chlorophenyl)-1H-1,2,3-triazol-4yl]ethoxy]quinoline-1-oxide [Makowska-Grzyska 2015a]; inhibitor synthesis and binding structure to the enzyme determined with the CBS deletion mutant enzyme variants, overview [Makowska-Grzyska 2015a]; N-(4-bromophenyl)-N-[(1-methylethenyl)phenyl]ethyl urea [Makowska-Grzyska 2015a]; N-(4-bromophenyl)-N-[1-[3-[1-(hydroxyimino)ethyl]phenyl]-1-methylethyl] urea [Makowska-Grzyska 2015a]; NAD+ (substrate inhibition) [Makowska-Grzyska 2015a]; GMP [Yu 2019]; oxanosine monophosphate (potent reversible competitive inhibitor) [Yu 2019]; (2R)-2-[(naphthalen-1-yl)oxy]-N-[2-(pyridin-4-yl)-1,3-benzoxazol-5-yl]propanamide (Q21) [Juvale 2019]; 2-(3-methyl-4-oxo-3,4-dihydrophthalazin-1-yl)-N-(6,7,8,9-tetrahydrodibenzo[b,d]furan-2-yl)acetamide (D67) [Juvale 2019]; 2-chloro-5-[[(2-[3-[(1E)-N-hydroxyethanimidoyl]phenyl]propan-2-yl)carbamoyl]amino]benzamide (P32) [Juvale 2019]; 3-(2-[[(4-chlorophenyl)carbamoyl]amino]propan-2-yl)-N-hydroxybenzene-1-carboximidamide (P200) [Juvale 2019]; 4-[(1R)-1-[1-(4-chlorophenyl)-1H-1,2,3-triazol-4-yl]ethoxy]quinolin-2(1H)-one (A110) [Juvale 2019]; N-(4-bromophenyl)-N'-(2-[3-[(1E)-N-hydroxyethanimidoyl]phenyl]propan-2-yl)urea (P68) [Juvale 2019]; N-(naphthalen-2-yl)-2-[2-(pyridin-2-yl)-1H-benzimidazol-1-yl]acetamide (C91) [Juvale 2019]; N-[2-chloro-5-[([2-[3-(prop-1-en-2-yl)phenyl]propan-2-yl]carbamoyl)amino]phenyl]-beta-D-xylofuranosylamine (P176; P221) [Juvale 2019]; N-[4-chloro-3-(alpha-D-ribofuranosyloxy)phenyl]-N'-[2-[3-(prop-1-en-2-yl)phenyl]propan-2-yl]urea (P178) [Juvale 2019]; N-[4-chloro-3-[4-(trifluoromethyl)-1,3-thiazol-2-yl]phenyl]-N'-(2-[3-[(1E)-N-hydroxyethanimidoyl]phenyl]propan-2-yl)urea (P182) [Juvale 2019]
Inhibitors (-) in Bacillus anthracis: oxanosine monophosphate [Juvale 2019]
Ki in Bacillus anthracis: 0.0039 mM for Mycophenolic acid (substrate NAD+, pH 8.0, 22°C) [Makowska-Grzyska 2012]; 0.0048 mM for Mycophenolic acid (substrate inosine monophosphate, pH 8.0, 22°C) [Makowska-Grzyska 2012]; 0.218 mM for xanthosine 5'-phosphate (pH 8.0, 22°C) [Makowska-Grzyska 2012]; 3.9 mM for NAD+ (pH 8.0, 22°C) [Makowska-Grzyska 2012]; 3.8 mM for NAD+ (pH 8.0, 25°C, recombinant long enzyme CBS-deletion mutant BaIMPDHDELTAL) [Makowska-Grzyska 2015a]; 3.9 mM for NAD+ (pH 8.0, 25°C, recombinant wild-type enzyme) [Makowska-Grzyska 2015a]; 5.3 mM for NAD+ (pH 8.0, 25°C, recombinant short enzyme CBS-deletion mutant BaIMPDHDELTAS) [Makowska-Grzyska 2015a]; 0.00034 mM for oxanosine monophosphate (at pH 8.0 and 25°C) [Yu 2019]; 0.115 mM for GMP (at pH 8.0 and 25°C) [Yu 2019]

References:
[Lambden 1973] Lambden, P.R.; Drabble, W.T. Inosine 5-monophosphate dehydrogenase of Escherichia coli K12: the nature of the inhibition by guanosine 5-monophosphate (1973), Biochem. J., 133, 607-608.
[Cooney 1983] Cooney, D.A.; Jayaram, H.N.; Glazer, R.I.; Kelley, J.A.; Marquez, V.E.; Gebeyehu, G.; Van Cott, A.C.; Zwelling, L.A.; Johns, D.G. Studies on the mechanism of action of tiazofurin metabolism to an analog of NAD with potent IMP dehydrogenase-inhibitory activity (1983), Adv. Enzyme Regul., 21, 271-303.
[Powell 1973] Powell, G.F. Subunit structure of inosinic acid dehydrogenase from Escherichia coli (1973), Biochemistry, 12, 1592-1595.
[Lowe 1980] Lowe, C.R.; Hans, M.; Spibey, N.; Drabble, W.T. The purification of inosine 5-monophosphate dehydrogenase from Escherichia coli by affinity chromatography on immobilized Procion dyes (1980), Anal. Biochem., 104, 23-28.
[Gilbert 1979] Gilbert, H.J.; Lowe, C.R.; Drabble, W.T. Inosine 5-monophosphate dehydrogenase of Escherichia coli. Purification by affinity chromatography, subunit structure and inhibition by guanosine 5-monophosphate (1979), Biochem. J., 183, 481-494.
[Krishnaiah 1975] Krishnaiah, K.V. Inosinic acid 5-monophosphate dehydrogenase of Escherichia coli: purification by affinity chromatography and some properties (1975), Arch. Biochem. Biophys., 170, 567-575.
[Powell 1969] Powell, G.; Rajagopalan, K.V.; Handler, P. Rajagopalan KV, Handler P: Purification and properties of inosinic acid dehydrogenase from Escherichia coli (1969), J. Biol. Chem., 244, 4793-4797.
[Beck 1994] Beck, J.T.; Zhao, S.; Wang, C.C. Cloning, swquencing, and structural analysis of the DNA encoding inosine monophosphate dehydrogenase (EC 1.1.1.205) from Tritrichomonas foetus (1994), Exp. Parasitol., 78, 101-112.
[Goldstein 1999] Goldstein, B.M.; Colby, T.D. IMP dehydrogenase: Structural aspects of inhibitor binding (1999), Curr. Med. Chem., 6, 519-536.
[Hedstrom 1999] Hedstrom, L. IMP dehydrogenase: Mechanism of action and inhibition (1999), Curr. Med. Chem., 6, 545-560.
[Digits J.A.; Hedstrom L. 1999] Digits J.A.; Hedstrom L. Species-specific inhibition of inosine 5'-monophosphate dehydrogenase by mycophenolic acid (1999), Biochemistry, 38, 15388-15397.
[McLean 2004] McLean, J.E.; Hamaguchi, N.; Belenky, P.; Mortimer, S.E.; Stanton, M.; Hedstrom, L. Inosine 5'-monophosphate dehydrogenase binds nucleic acids in vitro and in vivo (2004), Biochem. J., 379, 243-251.
[Gan 2002] Gan, L.; Petsko, G.A.; Hedstrom, L. Crystal structure of a ternary complex of Tritrichomonas foetus inosine 5'-monophosphate dehydrogenase: NAD+ orients the active site loop for catalysis (2002), Biochemistry, 41, 13309-13317.
[Guillen Schlippe 2005a] Guillen Schlippe, Y.V.; Hedstrom, L. Is Arg418 the catalytic base required for the hydrolysis step of the IMP dehydrogenase reaction? (2005), Biochemistry, 44, 11700-11707.
[Guillen Schlippe 2005b] Guillen Schlippe, Y.V.; Hedstrom, L.; Biochemistry 44, 16695-16700 (2005) Guanidine derivatives rescue the Arg418Ala mutation of Tritrichomonas foetus IMP dehydrogenase
[Hedstrom 2006] Hedstrom, L.; Gan, L. IMP dehydrogenase: structural schizophrenia and an unusual base (2006), Curr. Opin. Chem. Biol., 10, 520-525.
[Pimkin 2008] Pimkin, M.; Markham, G.D. The CBS subdomain of inosine 5-monophosphate dehydrogenase regulates purine nucleotide turnover (2008), Mol. Microbiol., 68, 342-359.
[Pimkin 2009a] Pimkin, M.; Markham, G. Inosine 5-monophosphate dehydrogenase (2009), Adv. Enzymol. Relat. Areas Mol. Biol., 76, 1-53.
[Hedstrom 2009] Hedstrom, L. IMP dehydrogenase: Structure, mechanism, and inhibition (2009), Chem. Rev., 109, 2903-2928.
[Pimkin 2009b] Pimkin, M.; Pimkina, J.; Markham, G.D. A regulatory role of the Bateman domain of IMP dehydrogenase in adenylate nucleotide biosynthesis (2009), J. Biol. Chem., 284, 7960-7969.
[Shu 2008] Shu, Q.; Nair, V. Inosine monophosphate dehydrogenase (IMPDH) as a target in drug discovery (2008), Med. Res. Rev., 28, 219-232.
[Josephine 2010] Josephine, H.R.; Ravichandran, K.R.; Hedstrom, L. The Cys319 loop modulates the transition between dehydrogenase and hydrolase conformations in inosine 5-monophosphate dehydrogenase (2010), Biochemistry, 49, 10674-10681.
[Gollapalli 2010] Gollapalli, D.R.; Macpherson, I.S.; Liechti, G.; Gorla, S.K.; Goldberg, J.B.; Hedstrom, L. Structural determinants of inhibitor selectivity in prokaryotic IMP dehydrogenases (2010), Chem. Biol., 17, 1084-1091.
[Makowska-Grzyska 2012] Makowska-Grzyska, M.; Kim, Y.; Wu, R.; Wilton, R.; Gollapalli, D.R.; Wang, X.K.; Zhang, R.; Jedrzejczak, R.; Mack, J.C.; Maltseva, N.; Mulligan, R.; Binkowski, T.A.; Gornicki, P.; Kuhn, M.L.; Anderson, W.F.; Hedstrom, L.; Joachimiak, A. Bacillus anthracis inosine 5-monophosphate dehydrogenase in action: the first bacterial series of structures of phosphate ion-, substrate-, and product-bound complexes (2012), Biochemistry, 51, 6148-6163.
[Makowska-Grzyska 2015a] Makowska-Grzyska, M.; Kim, Y.; Maltseva, N.; Osipiuk, J.; Gu, M.; Zhang, M.; Mandapati, K.; Gollapalli, D.R.; Gorla, S.K.; Hedstrom, L.; Joachimiak, A. A novel cofactor-binding mode in bacterial IMP dehydrogenases explains inhibitor selectivity (2015), J. Biol. Chem., 290, 5893-5911.
[Alexandre 2015] Alexandre, T.; Raynal, B.; Rayna, B.; Munier-Lehmann, H. Two classes of bacterial IMPDHs according to their quaternary structures and catalytic properties (2015), PLoS ONE, 10, e0116578.
[Yu 2019] Yu, R.; Kim, Y.; Maltseva, N.; Braunstein, P.; Joachimiak, A.; Hedstrom, L. Oxanosine monophosphate is a covalent inhibitor of inosine 5'-monophosphate dehydrogenase (2019), Chem. Res. Toxicol., 32, 456-466 .
[Juvale 2019] Juvale, K.; Shaik, A.; Kirubakaran, S. Inhibitors of inosine 5'-monophosphate dehydrogenase as emerging new generation antimicrobial agents (2019), MedChemComm, 10, 1290-1301 .